iECNA114_1301: Alternate Carbon and Nitrogen source, Amines and Polyamines Metabolism
Organism: Escherichia coli NA114
1 reaction and 1 gene.
The model file names no subsystems; reactions are grouped by the subsystem or pathway that their identifiers have in BiGG, VMH, KEGG or MetaCyc, so a group may be only a fragment of its pathway.

- Betaine aldehyde + H2O + NADP+ -> Glycine betaine + 2 H+ + NADPH in the cytosol. Betaine-aldehyde dehydrogenase (EC 1.2.1.8), encoded by betB. Rhea 30070, 30069; KEGG R02566; MetaNetX MNXR96238.